Nrf2/ARE pathway attenuates oxidative and apoptotic response in human osteoarthritis chondrocytes by activating ERK1/2/ELK1-P70S6K-P90RSK signaling axis
Nrf2/ARE pathway attenuates oxidative and apoptotic response in human osteoarthritis chondrocytes by activating ERK1/2/ELK1-P70S6K-P90RSK signaling axis. Nazir M. Khan, et al. Free Radic Biol Med. ;116:159-171. PMC5815915, F8

Nrf2 plays a pivotal role in protecting osteoarthritis chondrocytes against IL-1β-induced oxidative stress and apoptotic events through inhibition of extrinsic apoptosis (caspase-8) and intrinsic apoptotic pathways (caspase-9 and 3), mitochondria dysfunction, release of cytochrome-c in cytosol, expression of pro-apoptotic proteins-Bax and Bad and stimulation of anti-apoptotic proteins-Bcl-2, Bcl-xl and Mcl-1 via activation of ERK1/2/ELK1-P70S6K-P90RSK signaling axis in human OA chondrocytes.

Possible Homo sapiens genes, matched automatically to the figure's text: NOX4, BID, BAD, BCL2, SOD2, ELK1, GCLC
